SynGO synapse annotation of Nrp2
Organism: Mus musculus
Type: Gene Ontology causal activity model
Rationale: Fig. 2 and Sup. Fig. 6. in cortical neurons from NRP2 KO mice the frequency of mEPSCs is increased. Literal: "We performed whole-cell voltage clamp recordings to assess mEPSCs in layer V pyramidal neurons and DG GCs in acute brain slices derived from 3-4-week-old Npn-22/2 and wild-type mice (Fig. 2e and Supplementary Fig. 6). We observed a 2.4- and 1.5-fold increase in mEPSC frequency in Npn-22/2 layer V neurons and DG GCs, respectively, compared to wild-type littermates. Although we observed a slight decrease in the rise time and tau decay for layer V neurons, no significant change in amplitude was observed compared to wild-type littermates (Fig. 2e and Supplementary Fig. 6a). No significant difference in the paired-pulse amplitude ratio was observed between Npn-22/2 and wild-type neurons from layer V or DG (Supplementary Fig. 6), indicating that the increase in mEPSC frequency found in Npn-22/2 mutant mice is due to an increase in the number of synapses rather than an increase in the probability of presynaptic release. These results show that Sema3F-Npn-2 signalling negatively regulates both excitatory synapse number and synaptic transmission in layer V and DG neurons. Fig. 3, Sup Fig. 7, Sup Fig. 8 and Sup Fig. 9, NRP2 regulates spine morphology and synaptic ultrastructure in vivo Literal: "To determine how loss of Sema3F and Npn-2 influences synapse formation in vivo, we used transmission electron microscopy (TEM) to visualize dendritic spine ultrastructure and excitatory synapse morphology. Spines protruding from the dendritic shafts of wildtype adult DG GCs are small (,0.1 mm2), and of the .270 spines scored (per genotype) we observed that most have round, uniformly shaped, spine heads (Fig. 3a). In contrast, spines in Sema3F-/- and Npn-2-/- mutants are enlarged, vary greatly in shape, and exhibit a 1.7-fold increase in area compared to wild-type spines (Fig. 3a, b and Supplementary Fig. 7a, c, d, f). In spines of mutant mice we observed pre- and postsynaptic components normally associated with wild-type synapses, including electron dense membranous folds in the PSD, vesicle pools near active zones, and docked vesicles associated with presynaptic termini (Fig. 3a, b and Supplementary Fig. 7c, d). However, in adult Sema3F-/- and Npn-2-/- mice we observed a 0,5-fold increase in the fraction of DG GC spines harbouring multiple PSDs (Fig. 3b and Supplementary Fig. 7c, g). Serial section EM reconstructions of several mutant DG GC spines showed that these are perforated PSDs contacted by the same presynaptic terminal (Fig. 3c, d). We found similarly pronounced cortical layer V neuron spine and synaptic morphology defects at the ultrastructural level in both Sema3F2/2 and Npn-22/2 mutants (Supplementary Fig. 8). As spine stability, maturation and number increase with age17,18, we asked whether these abnormalities observed in adult Sema3F-/- and Npn-2-/- mice result from altered spine morphogenesis. Indeed, spines along P21 DG GC dendrites in Npn-2-/- animals already exhibit aberrant morphology similar to that seen in adult Npn-22/2 mutants (Supplementary Fig. 9). These TEM analyses demonstrate that Sema3F and Npn-2 regulate spine morphogenesis and postsynaptic specializations, serving to constrain overall spine number, size and PSD number.. Experimental description: KO mice for NRP2 were used. Literal form M&M: "For in utero electroporation, E13.5 embryos from timed-pregnant wild-type and Npn-22/2 females from homozygous crosses were used. Wild-type P5 dentate gyrus hippocampi, and wild-type or Npn-22/2 E14.5 cortices, were dissected and dissociated for primary culture experiments."
Gene products: Nrp2

Annotated activities:
1. activity of Nrp2 [electron microscopy, knockout, microscopy, patch-clamp recording: PMID 20010807]
   part of: regulation of postsynapse organization (occurs in glutamatergic synapse (part of cerebral cortex)) [PMID 20010807]